capsule polysaccharide degradation locus of Bacteroides thetaiotaomicron (PUL0257)

Experimentally studied polysaccharide utilization locus (dbCAN-PUL).
Substrate: capsule polysaccharide
Direction: degradation
Organism: Bacteroides thetaiotaomicron
Genome: AE015928.1, 1665404-1680617
Loci: BT_1340-BT_1354
Evidence: gene chips
PMID: 23996813
CAZyme families: GT4,GT2,GT4,GT2
Paper: Regulated expression of polysaccharide utilization and capsular biosynthesis loci in biofilm and planktonic Bacteroides thetaiotaomicron during growth in chemostats. 23996813, Biotechnol Bioeng. 2014 Jan;111(1):165-73. doi: 10.1002/bit.24994. Epub 2013 Jul 30.

Bacteroides thetaiotaomicron is a prominent member of the human distal gut microbiota that specializes in breaking down diet and host-derived polysaccharides. While polysaccharide utilization has been well studied in B. thetaiotaomicron, other aspects of its behavior are less well characterized, including the factors that allow it to maintain itself in the gut. Biofilm formation may be a mechanism for bacterial retention in the gut. Therefore, we used custom GeneChips to compare the transcriptomes of biofilm and planktonic B. thetaiotaomicron during growth in mono-colonized chemostats. We identified 1,154 genes with a fold-change greater than 2, with confidence greater than or equal to 95%. Among the prominent changes observed in biofilm populations were: (i) greater expression of genes in polysaccharide utilization loci that are involved in foraging of O-glycans normally found in the gut mucosa; and (ii) regulated expression of capsular polysaccharide biosynthesis loci. Hierarchical clustering of the data with different datasets, which were obtained during growth under a range of conditions in minimal media and in intestinal tracts of gnotobiotic mice, revealed that within this group of differentially expressed genes, biofilm communities were more similar to the in vivo samples than to planktonic cells and exhibited features of substrate limitation. The current study also validates the use of chemostats as an in vitro "gnotobiotic" model to study gene expression of attached populations of this bacterium. This is important to gut microbiota research, because bacterial attachment and the consequences of disruptions in attachment are difficult to study in vivo.

Genes in order:

BT_1340, 1-813 (-)
BT_1341, 839-2152 (-): signal transduction protein, Pyr_redox
BT_1342, 2160-3221 (-)
BT_1343, 3250-4317 (-)
BT_1344, 4314-5417 (-): CAZyme, GT4
BT_1345, 5417-6310 (-)
BT_1346, 6328-7353 (-)
BT_1347, 7362-8219 (-): CAZyme, GT2 + GT2_Glycos_transf_2
BT_1348, 8245-9135 (-)
BT_1349, 9132-9578 (-)
BT_1350, 9566-10666 (-)
BT_1351, 10678-11451 (-)
BT_1352, 11453-12622 (-): CAZyme, GT4
BT_1353, 12636-13673 (-): CAZyme, GT2 + GT2_Glycos_transf_2
BT_1354, 13673-15214 (-)